Regulon: FadP regulon
Organism: Comamonas testosteroni KF-1
Source: RegPrecise 3
Regulator type: Transcription factor
Size: 12 genes in 3 operons
Method: comparative genomics reconstruction; positions are relative to the first gene's start codon
Biological process: Fatty acid degradation
Regulator family: TetR
Regulator locus tag: CtesDRAFT_3123
Regulog: FadP - Comamonadaceae

Regulated operons:
- fadP-acdH-CtesDRAFT_3121-acdB-acdA-CtesDRAFT_3118-CtesDRAFT_3117-echH. Site: TAGAACGAACGTTCGT at -31 (score 5.1). Genes: fadP (CtesDRAFT_3123): Predicted transcriptional regulator for fatty acid degradation FadP, TetR family; acdH (CtesDRAFT_3122): Acyl-CoA dehydrogenase (EC 1.3.99.3); CtesDRAFT_3121: hypothetical protein; acdB (CtesDRAFT_3120): Enoyl-CoA hydratase (EC 4.2.1.17) / 3,2-trans-enoyl-CoA isomerase (EC 5.3.3.8) / 3-hydroxyacyl-CoA dehydrogenase (EC 1.1.1.35); acdA (CtesDRAFT_3119): 3-ketoacyl-CoA thiolase (EC 2.3.1.16) @ Acetyl-CoA acetyltransferase (EC 2.3.1.9); CtesDRAFT_3118: alpha/beta hydrolase-like; CtesDRAFT_3117: TesB-like acyl-CoA thioesterase 2; echH (CtesDRAFT_3116): Enoyl-CoA hydratase (EC 4.2.1.17).
- fadB-fadA-acdH3. Site: ACGCACGACCGTTCTT at -44 (score 5.2). Genes: fadB (CtesDRAFT_0956): Enoyl-CoA hydratase (EC 4.2.1.17) / Delta(3)-cis-delta(2)-trans-enoyl-CoA isomerase (EC 5.3.3.8) / 3-hydroxyacyl-CoA dehydrogenase (EC 1.1.1.35) / 3-hydroxybutyryl-CoA epimerase (EC 5.1.2.3); fadA (CtesDRAFT_0957): 3-ketoacyl-CoA thiolase (EC 2.3.1.16); acdH3 (CtesDRAFT_0958): Acyl-CoA dehydrogenase (EC 1.3.99.3).
- CtesDRAFT_3565. Site: ATGCACGACCGTTCGC at -69 (score 5). Genes: CtesDRAFT_3565: FIG026291: Hypothetical periplasmic protein.
